Photothermal therapy with regulated Nrf2/NFKB signaling pathway for treating bacteria-induced periodontitis
Photothermal therapy with regulated Nrf2/NF-κB signaling pathway for treating bacteria-induced periodontitis. Yujuan Tian, et al. Bioact Mater. 2022 Mar;9:428-445. PMC8586811, SF1

Schematic illustration of antioxidant, anti-inflammatory mechanism and antibacterial effects of MPB-BA in the treatment of periodontitis.

Possible Homo sapiens genes, matched automatically to the figure's text: NFKB1, GABPA, NFE2L2, NFKBIA, NOC2L, IKBKG, IKBKB, AKT1, RAC1, RAC2, RAC3, RHOG
